MNXR201952: reaction in the MetaNetX namespace

Reaction: CTP [side 1] + IDP [side 2] = CTP [side 2] + IDP [side 1]
Mass and charge balanced. Transport between compartments.

The same reaction in each source database:
- Rhea 73643: IDP(in) + CTP(out) = IDP(out) + CTP(in)
